# Kinase;PDGFR
Organism: Homo sapiens
Source: Almen2009, classes

Members (4):
1. CSF1R, KIT, PDGFRA, PDGFRB